Olfr1507 (MGI:MGI:3031341)
GO-CAM causal activity model. Organism: Mus musculus.

Annotated activities:
- Or4e5 acts causally upstream of or within sensory perception of smell [sequence alignment: PMID 14611657]
- Or4e5 acts causally upstream of or within G protein-coupled receptor signaling pathway [sequence alignment: PMID 14611657]
- Or4e5 has olfactory receptor activity [sequence alignment: PMID 14611657]
Other statements:
- Or4e5 (located in membrane) [sequence alignment: PMID 14611657]